Reaction: 1,2-Diacyl-3-O-(beta-D-glucopyranosyl)-sn-glycerol(18:1(9Z)/16:0) + UDP = UDP-alpha-D-glucose + 1,2-Diacyl-sn-glycerol (1-(9Z)-octadecenoyl,2-hexadecanoyl, 18:1(9Z)/16:0)
Not balanced or not checked.

The same reaction in each source database:
- BiGG: H+ + UDP C9H11N2O12P2 + 1,2-Diacyl-3-O-(beta-D-glucopyranosyl)-sn-glycerol(18:1(9Z)/16:0) = UDPglucose + 1,2-Diacyl-sn-glycerol (1-(9Z)-octadecenoyl,2-hexadecanoyl, 18:1(9Z)/16:0)

Names: Monoglucosyldiacylglycerol synthase(18:1(9Z)/16:0)

Source identifiers: BiGG GLUDGS_OLE_PALM
MetaNetX MNXR157815
